# L-Arginine + Oxygen + NADH + H+ <=> N(omega)-Hydroxyarginine + NAD+ + H2O
KEGG reaction R10107

Equation
L-Arginine + Oxygen + NADH + H+ <=> N(omega)-Hydroxyarginine + NAD+ + H2O

Compounds
H2O (C00001, H2O)
NAD+ (C00003, C21H28N7O14P2)
NADH (C00004, C21H29N7O14P2)
Oxygen (C00007, O2)
L-Arginine (C00062, C6H14N4O2)
H+ (C00080, H)
N(omega)-Hydroxyarginine (C05933, C6H14N4O3)

Substrate-product pairs
NAD+ / NADH (RC00001)
L-Arginine / N(omega)-Hydroxyarginine (RC00330)

Comment
the former part of multi-step reaction (see R10106, R10107+R10108)
NADPH (see R00558)
